# The Triflin Toxin (Triflin or CRISP) Family (TC 8.B.9)

Transporter Classification Database family. Class 8: Accessory Factors Involved in Transport; subclass 8.B: Ribosomally synthesized protein/peptide toxins/agonists that target channels and carriers.

Triflin toxins, present in snake venom glands, block smooth muscle contraction elicited by high K+-induced depolarization, but not caffeine-stimulated contraction. It may target voltage-gated Ca2+ channels. The 3-d structure dimension at 2.4A resolution has been described (Shikamoto et al., 2005). A 39aa peptide, similar to the N-terminus of triflin, is the active Ca2+ blocker (Aoki et al., 2008). The 240 aa protein (with signal sequences) is homologous to proteases and protease inhibitiors. Another member of the CRISP or SCP family, helothemine, is a toxic peptide secreted by the beaded lizard. It blocks Ca2+-transporting rhanodine receptors. SCP-like extracellular protein domains of the CRISP-like sub-family, include plant pathogenesis-related protein 1 (PR-1), CRISPs, mammalian cysteine-rich secretory proteins, which combine SCP with a C-terminal cysteine rich domain, and allergen 5 from vespid venom. Involvement of CRISP in response to pathogens, fertilization, and sperm maturation have been proposed. One member, Tex31 from the venom duct of Conus textile, has been shown to possess proteolytic activity sensitive to serine protease inhibitors. SCP has also been proposed to be a Ca+ chelating serine protease. The Ca+-chelating function would fit with various signaling processes that members of this family, such as the CRISPs, are involved in as supported by sequence and structural evidence of a conserved pocket containing two histidines and a glutamate. It also may explain how helothermine, a toxic peptide secreted by the beaded lizard, blocks Ca+transporting ryanodine receptors. One member, DE or CRISP-1, has been shown to mediate gamete fusion by binding to the egg surface; a sequence motif in the SCP domain plays a role in that binding (Sunagar et al. 2012).